Caption: Strigolactone biosynthetic pathway. Biosynthesis of diverse canonical strigolactones (SLs) starting from all‐trans‐β‐carotene being converted to carlactone (CL) by isomerase DWARF27 (D27), and carotenoid cleavage dioxygenases CCD7, CCD8. Converting CL to carlactonoic acid (CLA) is a conserved function of CYP711As. In addition, A2‐type CYP711As convert CLA to 18‐hydroxycarlactonoic acid (18‐OH‐CLA) and 4‐deoxyorobanchol (4DO), and A3‐type CYP711As can convert 4DO to orobanchol. CYP722C group I can convert CLA to orobanchol and CYP722C group II can convert CLA to 5‐deoxystrigol (5DS). A CYP728B from sorghum has been shown to convert 5DS to sorgomol. The sulfotransferase LGS1 can convert 18‐OH‐CLA to 4DO and 5DS. In addition to the canonical SLs with the tricyclic lactone‐ring structure (ABC ring), a variety of noncanonical bioactive SLs is found in nature, such as bryosymbiol synthesized by CYP711As in Marchantia paleacea (Mpa). Solid arrows indicate where a single pathway is seen; dotted arrows indicate two alternative pathways catalyzed by the same enzyme.
Paper: Ancestral sequence reconstruction of the CYP711 family reveals functional divergence in strigolactone biosynthetic enzymes associated with gene duplication events in monocot grasses. Marcos H. Vinde, et al. New Phytol. 2022 Sep;235(5):1900-1912. PMC9544836, F1
Pathway figure: Ancestral sequence reconstruction of the CYP711 family reveals functional divergence in strigolactone biosynthetic enzymes associated with gene duplication events in monocot grasses
